Nystatin
Rattus norvegicus, Comparative Toxicogenomics Database, MeSH D009761

Interactions in context:
- Nystatin inhibits the reaction [4-ethylphenol results in increased phosphorylation of MAPK1 protein] (PMID 22230296)
- Nystatin inhibits the reaction [4-propylphenol results in increased phosphorylation of MAPK1 protein] (PMID 22230296)
- Nystatin inhibits the reaction [bisphenol A results in increased phosphorylation of MAPK1 protein] (PMID 22230296)
- Nystatin inhibits the reaction [Diethylstilbestrol results in increased phosphorylation of and results in increased activity of MAPK1 protein] (PMID 15072920)
- Nystatin inhibits the reaction [Estradiol results in increased phosphorylation of and results in increased activity of MAPK1 protein] (PMID 15072920)
- Nystatin inhibits the reaction [Estradiol results in increased phosphorylation of MAPK1 protein] (PMID 22230296)
- Nystatin inhibits the reaction [Estriol results in increased phosphorylation of MAPK1 protein] (PMID 22230296)
- Nystatin inhibits the reaction [Estrone results in increased phosphorylation of MAPK1 protein] (PMID 22230296)
- Nystatin inhibits the reaction [4-ethylphenol results in increased phosphorylation of MAPK3 protein] (PMID 22230296)
- Nystatin inhibits the reaction [4-propylphenol results in increased phosphorylation of MAPK3 protein] (PMID 22230296)
- Nystatin inhibits the reaction [bisphenol A results in increased phosphorylation of MAPK3 protein] (PMID 22230296)
- Nystatin inhibits the reaction [Diethylstilbestrol results in increased phosphorylation of and results in increased activity of MAPK3 protein] (PMID 15072920)
- Nystatin inhibits the reaction [Estradiol results in increased phosphorylation of and results in increased activity of MAPK3 protein] (PMID 15072920)
- Nystatin inhibits the reaction [Estradiol results in increased phosphorylation of MAPK3 protein] (PMID 22230296)
- Nystatin inhibits the reaction [Estriol results in increased phosphorylation of MAPK3 protein] (PMID 22230296)
- Nystatin inhibits the reaction [Estrone results in increased phosphorylation of MAPK3 protein] (PMID 22230296)

Effects on cell and tissue processes:
- barium chloride inhibits the reaction [Nystatin results in increased positive regulation of potassium ion export across plasma membrane], in Colon, Intestinal Mucosa (PMID 18187619)
- Nystatin results in increased positive regulation of potassium ion export across plasma membrane, in Colon, Intestinal Mucosa (PMID 18187619)
- rutecarpine promotes the reaction [Nystatin results in increased positive regulation of potassium ion export across plasma membrane], in Colon, Intestinal Mucosa (PMID 18187619)
- Nystatin inhibits the reaction [tetrachlorobenzoquinone results in increased protein transport into membrane raft], in PC12 Cells (PMID 27413111)
